Rigosertib and Cholangiocarcinoma: A Cell Cycle Affair
Rigosertib and Cholangiocarcinoma: A Cell Cycle Affair. Alessio Malacrida, et al. Int J Mol Sci. 2022 Jan;23(1):213. PMC8745771, F3

PLK1 phosphorylation and proteasome degradation pathway.

Automatic matches of the figure's words to Homo sapiens gene names (unchecked): CDK1, WEE1, PLK1
